Pathway figure: Potential molecular mechanism involved in luteoloside treatment on NP cells
Paper: Luteoloside Inhibits IL-1β-Induced Apoptosis and Catabolism in Nucleus Pulposus Cells and Ameliorates Intervertebral Disk Degeneration. Jialiang Lin, et al. Front Pharmacol. 2019;10:868. PMC6690034, F8

Caption: Potential molecular mechanism involved in luteoloside treatment on NP cells. IL-1β stimulation promotes inflammation response, apoptosis, and extracellular matrix (ECM) degradation through activation of NF-κB signaling pathway. Luteoloside treatment attenuated IL-1β-induced apoptosis through Nrf2 activation and attenuated inflammation response and ECM degradation in NP cells via suppressing NF-κB activity by Nrf2/HO-1 pathway.
